Pathway figure: Effects of NR activation in AD
Paper: Therapeutic potential of nuclear receptor agonists in Alzheimer’s disease. Miguel Moutinho, et al. J Lipid Res. 2017 Oct;58(10):1937-1949. PMC5625128, F1

Caption: Effects of NR activation in AD. The underlying mechanisms by which the activation of NRs exerts beneficial effects in AD are not completely understood. Nonetheless, a number of studies have been able to dissect some of these mechanisms, which seem to be cell type-specific, and can be grouped in four different classes: 1) Aβ clearance: mainly through modulation of Aβ phagocytosis and enzymatic degradation; 2) anti-inflammatory mechanisms: repression and induction of pro-inflammatory and anti-inflammatory genes, respectively; 3) Aβ generation: modulation of APP processing by inhibiting BACE1 production or by shifting to the nonamyloidogenic pathway by induction of ADAM10, reducing Aβ production in both cases; and 4) neuronal function: increased synaptic function, neurogenesis, dendritic development, and protection against neuronal insults. The overall effect of a particular NR agonist likely arises from the modulation of several different pathways, rather than only one particular mechanism, and it is also likely that many of the different mechanisms reported for a specific NR might be, to some extent, related to each other. AICD, APP intracellular domain; NCoR/SMRT, NCoR/silencing mediator of retinoic acid thyroid hormone receptors; κBRE, NF-κB response element; NRE, NR response element; sAPPβ, soluble APPβ fragment.
